SETD5: pathway-derived functional interactions
Reactome functional interaction network. Organism: Homo sapiens.

- SETD5 is acted on by [expression control] NFYB, SMARCA4, TAF1.